Kinetic measurements of one enzymatic reaction
Saccharomyces cerevisiae: phosphoglycerate kinase (EC 2.7.2.3), PGK1 (P00560). Source: Reactivity and metal-dependent stereospecificity of the phosphorothioate analogs of ADP and ATP and reactivity of Cr(III)ATP in the 3-phosphoglycerate kinase reaction. Structure of the metal nucleotide substrates (PMID 7045111).
  forward direction; cofactor Mg2+; pH 7.6; Vmax 1.667e-07 mol s^-1 g^-1, concentration(Glycerate 3-phosphate) 0.01 M, Km((R)-ATP-beta-S) 0.0004 M, concentration((R)-ATP-beta-S) 5e-05 to 0.001 M
  forward direction; cofactor Zn2+; pH 7.6; Vmax 3.833e-08 mol s^-1 g^-1, Km((R)-ATP-beta-S) 0.0003 M, concentration(Glycerate 3-phosphate) 0.01 M, concentration((R)-ATP-beta-S) 5e-05 to 0.001 M

Reaction: Glycerate 3-phosphate + (R)-ATP-beta-S <-> Glycerate 1,3-bisphosphate + (R)-ADP-beta-S (SABIO-RK)